# hsa-miR-4749-3p

Organism: Mus musculus
Source: miRTarBase
Content: experimentally tested microRNA to target interactions; genes are those of the organism named

Weak evidence from HITS-CLIP聽, PMID 24038734 (1):
Tmem127
